MNXR130488: reaction in the MetaNetX namespace

Reaction: IFNRJ2_activated (MNXM162758) + SHP2 (MNXM163577) = ((IFNRJ2_activated)(SHP2)) (MNXM163920)
Not balanced or not checked.
Compounds:
- IFNRJ2_activated (MNXM162758; sabiorkM:26542)
- SHP2 (MNXM163577; keggC:C21224)
- ((IFNRJ2_activated)(SHP2)) (MNXM163920; sabiorkM:26524)

The same reaction in each source database:
- SABIO-RK 11410: SHP2 + IFNRJ2_activated = ((IFNRJ2_activated)(SHP2))
